References for The Amphiphilic Nucleic Acids (ANA) Family (TC 1.D.235)

Gubu, A., X. Zhang, A. Lu, B. Zhang, Y. Ma, and G. Zhang. (2023). Nucleic acid amphiphiles: Synthesis, properties, and applications. Mol Ther Nucleic Acids 33: 144-163.